S-adenosyl-L-methionine biosynthesis in Roseobacter denitrificans (strain ATCC 33942 / OCh 114) (Erythrobacter sp. (strain OCh 114)) (Roseobacter denitrificans)

Class: Amino-acid biosynthesis

Sub-pathway: S-adenosyl-L-methionine from L-methionine
Step 1 of 1: S-adenosylmethionine synthase, gene metK (RD1_3916), UniProt Q161H0, EC 2.5.1.6
  L-methionine + ATP + H2O = S-adenosyl-L-methionine + phosphate + diphosphate [RHEA:21080]
  Cofactors: Mg(2+), K(+)
  Location: Cytoplasm
  Evidence for the pathway: by sequence model
